# Aflatoxin B1
KEGG compound C06800

## Properties
  Formula: C17H12O6
  Exact mass: 312.0634
  Mol weight: 312.27

## Reactions
  Aflatoxin B1 + Oxygen + NADPH + H+ <=> Aflatoxin Q1 + H2O + NADP+ (R09404, EC 1.14.14.1, 1.14.14.-)
  Aflatoxin B1 + Oxygen + NADPH + H+ <=> Aflatoxin M1 + H2O + NADP+ (R09405, EC 1.14.14.1)
  Aflatoxin B1 + Oxygen + NADPH + H+ <=> Aflatoxin B1-endo-8,9-epoxide + H2O + NADP+ (R09407, EC 1.14.14.1)
  Aflatoxin B1 + Oxygen + NADPH + H+ <=> Aflatoxin B1-exo-8,9-epoxide + H2O + NADP+ (R09408, EC 1.14.14.1, 1.14.14.-)
  O-Methylsterigmatocystin + 2 [Reduced NADPH---hemoprotein reductase] + 2 Oxygen <=> Aflatoxin B1 + 2 [Oxidized NADPH---hemoprotein reductase] + H2O + Methanol + CO2 (R10319, EC 1.14.14.117, 1.14.13.175)

## Pathways
  Aflatoxin biosynthesis (map00254)
  Metabolism of xenobiotics by cytochrome P450 (map00980)
  Metabolic pathways (map01100)
  Biosynthesis of secondary metabolites (map01110)
  Chemical carcinogenesis - DNA adducts (map05204)
  Hepatocellular carcinoma (map05225)

## Modules
  Aflatoxin biosynthesis, malonyl-CoA => aflatoxin B1 (M00937)

## Networks
  DNA adduct formation (cancer) (nt06250)

## Classification
  Lipids > PK  Polyketides > PK10 Aflatoxins and related substances
  Natural toxins > Fungal toxins > Mycotoxins > Aflatoxins
  Secondary metabolites in pathway maps [br08011.html] > Biosynthetic pathways and modules of secondary metabolites

## Cross-references
  CAS: 1162-65-8
  PubChem: 9019
  ChEBI: 2504
  LIPIDMAPS: LMPK10000006
  KNApSAcK: C00000546
  J-GLOBAL: J5.139J
